Ortholog: guanitoxin biosynthesis O-methyltransferase
KEGG ortholog K29197
Symbol: gntJ
EC: 2.1.1.-

Reactions catalysed
  Preguanitoxin N-oxide <=> Anatoxin a(s) (R13743)

Pathways
  Biosynthesis of various other secondary metabolites (map00997)
  Metabolic pathways (map01100)
  Biosynthesis of secondary metabolites (map01110)

Modules
  Guanitoxin biosynthesis, arginine => guanitoxin (M01067)

Cross-references
  COG: COG2227

References
  Lima ST et al. Biosynthesis of Guanitoxin Enables Global Environmental Detection in Freshwater Cyanobacteria. J Am Chem Soc 144:9372-9379 (2022) PMID:35583956
